One subsystem of iECP_1309, a genome-scale metabolic model of Escherichia coli 536: 1 reaction and 5 genes.

1. Salmochelin S4 Fe III transport via ton system extracellular
   H+ [periplasm] + Salmochelin-S4-Fe-III [extracellular space] → H+ [cytosol] + Salmochelin-S4-Fe-III [periplasm]
   Genes: (ECP_2195 or ECP_0302) and (ECP_1300 and ECP_3089 and ECP_3090)

Subsystem: Transport Outer Membrane